Caption: Metabolic routes to dimethylsulfoniopropionate (DMSP) catabolism. The demethylation pathway leads to the production of methylmercaptopropionate (MMPA) while the cleavage pathway results in the liberation of dimethylsulfide (DMS). The dddD gene results in additional production of 3-HP while the other series of ddd genes results in the additional production of acrylate, which may further be broken down into 3-HP. the dddX gene breaks down DMSP via a two-step reaction producing DMS and acryloyl-CoA. DMS is further metabolised by methanogens and sulfate-reducing bacteria (SRB), producing global warming gases methane (CH4) and CO2 in anoxic sediments. CCN: Cloud condensation nuclei; MeSH: Methanethiol; DMSOP: Dimethylsulfoxonium propionate; DMSO: Dimethylsulfoxide
Paper: Active microorganisms and potential metabolic pathways mediating anaerobic degradation of DMSP in anoxic saltmarsh sediment. Susan E G Hawthorne, et al. ISME Commun. 2025 Jan;5(1). PMC12596276, F1
Pathway figure: Metabolic routes to dimethylsulfoniopropionate (DMSP) catabolism
